Organism: Pinus contorta (Shore pine) (Lodgepole pine)

Member: (+)-3-carene synthase 1, chloroplastic, gene TPS-(+)3car1, UniProt R9QMW8, EC 4.2.3.107, 4.2.3.113
  (2E)-geranyl diphosphate => (+)-car-3-ene + diphosphate [RHEA:32539] PMID:23679205
  (2E)-geranyl diphosphate => terpinolene + diphosphate [RHEA:25500] PMID:23679205
  Cofactors: Mg(2+), Mn(2+)
  Location: Plastid, chloroplast
  Evidence for the pathway: experimental (PMID:23679205)
Member: (+)-alpha pinene synthase 1, chloroplastic, gene TPS-(+)Apin1, UniProt R9QMW2, EC 4.2.3.121
  (2E)-geranyl diphosphate => (1R,5R)-alpha-pinene + diphosphate [RHEA:32575] PMID:23679205
  Cofactors: Mg(2+), Mn(2+)
  Location: Plastid, chloroplast
  Evidence for the pathway: experimental (PMID:23679205)
Member: (-)-alpha pinene synthase 1, chloroplastic, gene TPS-(-)Apin1, UniProt R9QMR3, EC 4.2.3.119, 4.2.3.120
  (2E)-geranyl diphosphate => (1S,5S)-alpha-pinene + diphosphate [RHEA:25488] PMID:23679205
  (2E)-geranyl diphosphate => (1S,5S)-beta-pinene + diphosphate [RHEA:25496] PMID:23679205
  Cofactors: Mg(2+), Mn(2+)
  Location: Plastid, chloroplast
  Function: Monoterpene synthase (TPS) involved in the biosynthesis of monoterpene natural products included in conifer oleoresin secretions and volatile emissions; these compounds contribute to biotic and abiotic stress defense against herbivores and pathogens (PubMed:23679205). Catalyzes the conversion of (2E)-geranyl diphosphate (GPP) to (-)-alpha-pinene and, to a lower extent, to (-)-beta-pinene (PubMed:23679205).
  Evidence for the pathway: experimental (PMID:23679205)
Member: (-)-beta-phellandrene synthase 1, chloroplastic, gene TPS-(-)Bphell1, UniProt R9QMR4, EC 4.2.3.52
  (2E)-geranyl diphosphate => (-)-beta-phellandrene + diphosphate [RHEA:25492] PMID:23679205
  Cofactors: Mg(2+), Mn(2+)
  Location: Plastid, chloroplast
  Function: Monoterpene synthase (TPS) involved in the biosynthesis of monoterpene natural products included in conifer oleoresin secretions and volatile emissions; these compounds contribute to biotic and abiotic stress defense against herbivores and pathogens (PubMed:23679205). Catalyzes the conversion of (2E)-geranyl diphosphate (GPP) to (-)-beta-phellandrene and, to a lower extent, to (-)-alpha-phellandrene (PubMed:23679205).
  Evidence for the pathway: experimental (PMID:23679205)
Member: (-)-beta-phellandrene synthase 2, chloroplastic, gene TPS-(-)Bphell2, UniProt R9QMW3, EC 4.2.3.52
  (2E)-geranyl diphosphate => (-)-beta-phellandrene + diphosphate [RHEA:25492] PMID:23679205
  Cofactors: Mg(2+), Mn(2+)
  Location: Plastid, chloroplast
  Function: Monoterpene synthase (TPS) involved in the biosynthesis of monoterpene natural products included in conifer oleoresin secretions and volatile emissions; these compounds contribute to biotic and abiotic stress defense against herbivores and pathogens (PubMed:23679205). Catalyzes the conversion of (2E)-geranyl diphosphate (GPP) to (-)-beta-phellandrene (PubMed:23679205).
  Evidence for the pathway: experimental (PMID:23679205)
Member: (-)-beta-pinene synthase 1, chloroplastic, gene TPS-(-)Bpin1, UniProt R9QMQ9, EC 4.2.3.120, 4.2.3.119
  (2E)-geranyl diphosphate => (1S,5S)-beta-pinene + diphosphate [RHEA:25496] PMID:23679205
  (2E)-geranyl diphosphate => (1S,5S)-alpha-pinene + diphosphate [RHEA:25488] PMID:23679205
  Cofactors: Mg(2+), Mn(2+)
  Location: Plastid, chloroplast
  Evidence for the pathway: experimental (PMID:23679205)
Member: (-)-camphene synthase, chloroplastic, gene TPS-(-)camp/(+)Apin1, UniProt R9QMY8, EC 4.2.3.117, 4.2.3.121, 4.2.3.119, 4.2.3.120, 4.2.3.15, 4.2.3.105
  (2E)-geranyl diphosphate => (1S,4R)-camphene + diphosphate [RHEA:25484] PMID:23679205
  (2E)-geranyl diphosphate => (1R,5R)-alpha-pinene + diphosphate [RHEA:32575] PMID:23679205
  (2E)-geranyl diphosphate => tricyclene + diphosphate [RHEA:32687] PMID:23679205
  (2E)-geranyl diphosphate => beta-myrcene + diphosphate [RHEA:16965] PMID:23679205
  (2E)-geranyl diphosphate => (1S,5S)-beta-pinene + diphosphate [RHEA:25496] PMID:23679205
  (2E)-geranyl diphosphate => (1S,5S)-alpha-pinene + diphosphate [RHEA:25488] PMID:23679205
  Cofactors: Mg(2+), Mn(2+)
  Location: Plastid, chloroplast
  Function: Monoterpene synthase (TPS) involved in the biosynthesis of monoterpene natural products included in conifer oleoresin secretions and volatile emissions; these compounds contribute to biotic and abiotic stress defense against herbivores and pathogens (PubMed:23679205). Catalyzes the conversion of (2E)-geranyl diphosphate (GPP) to (-)-camphene, (+)-alpha-pinene and (-)-alpha-pinene, and, to a lower extent, to tricyclene, myrcene and (-)-beta-pinene (PubMed:23679205).
  Evidence for the pathway: experimental (PMID:23679205)
Member: Alpha terpineol synthase, chloroplastic, gene TPS-1,8cin, UniProt R9QMZ0, EC 4.2.3.111, 4.2.3.109, 4.2.3.108, 4.2.3.15
  (2E)-geranyl diphosphate + H2O => (S)-alpha-terpineol + diphosphate [RHEA:32551] PMID:23679205
  (2E)-geranyl diphosphate + H2O => 1,8-cineole + diphosphate [RHEA:32543] PMID:23679205
  (2E)-geranyl diphosphate => beta-myrcene + diphosphate [RHEA:16965] PMID:23679205
  (2E)-geranyl diphosphate => (1S,5S)-sabinene + diphosphate [RHEA:25508] PMID:23679205
  Cofactors: Mg(2+), Mn(2+)
  Location: Plastid, chloroplast
  Function: Monoterpene synthase (TPS) involved in the biosynthesis of monoterpene natural products included in conifer oleoresin secretions and volatile emissions; these compounds contribute to biotic and abiotic stress defense against herbivores and pathogens (PubMed:23679205). Catalyzes the conversion of (2E)-geranyl diphosphate (GPP) to alpha-terpineol and, to a lower extent, to 1,8-cineole, myrcene and (-)-sabinene (PubMed:23679205).
  Evidence for the pathway: experimental (PMID:23679205)
Member: Bifunctional levopimaradiene synthase, chloroplastic, gene TPS-LAS1, UniProt M4HY05, EC 4.2.3.32, 4.2.3.18, 4.2.3.132, 5.5.1.12
  (2E,6E,10E)-geranylgeranyl diphosphate = (+)-copalyl diphosphate [RHEA:24316] PMID:23370714
  (+)-copalyl diphosphate = abieta-7,13-diene + diphosphate [RHEA:13873] PMID:23370714
  (+)-copalyl diphosphate = abieta-8(14),12-diene + diphosphate [RHEA:25548] PMID:23370714
  (+)-copalyl diphosphate = neoabietadiene + diphosphate [RHEA:33987] PMID:23370714
  Cofactors: Mg(2+)
  Location: Plastid, chloroplast
  Evidence for the pathway: curator inference
Member: Bifunctional levopimaradiene synthase, chloroplastic, gene TPS-LAS2, UniProt M4HYC6, EC 4.2.3.32, 4.2.3.18, 4.2.3.132, 5.5.1.12
  (2E,6E,10E)-geranylgeranyl diphosphate = (+)-copalyl diphosphate [RHEA:24316] PMID:23370714
  (+)-copalyl diphosphate = abieta-7,13-diene + diphosphate [RHEA:13873] PMID:23370714
  (+)-copalyl diphosphate = abieta-8(14),12-diene + diphosphate [RHEA:25548] PMID:23370714
  (+)-copalyl diphosphate = neoabietadiene + diphosphate [RHEA:33987] PMID:23370714
  Cofactors: Mg(2+)
  Location: Plastid, chloroplast
  Evidence for the pathway: curator inference
Member: Monofunctional isopimaradiene synthase, chloroplastic, gene TPS-mISO1, UniProt M4HYP3, EC 4.2.3.44
  (+)-copalyl diphosphate = isopimara-7,15-diene + diphosphate [RHEA:26128] PMID:23370714
  Cofactors: Mg(2+)
  Location: Plastid, chloroplast
  Evidence for the pathway: curator inference
Member: Monofunctional pimaradiene synthase, gene TPS-mPim1, UniProt M4HYC8, EC 4.2.3.147
  (+)-copalyl diphosphate = (-)-pimara-8(14),15-diene + diphosphate [RHEA:42984] PMID:23370714
  Cofactors: Mg(2+)
  Function: Involved in defensive oleoresin formation in conifers in response to insect attack or other injury. Involved in diterpene (C20) olefins biosynthesis. Monofunctional enzyme lacking the DXDD motif in the class II active site relevant for the cyclization of geranylgeranyl diphosphate (GGPP). Requires (+)-copalyl diphosphate ((+)-CPP) as substrate, but no activity with GGPP or ent-CPP. Pimaradiene is the major products of the enzyme.
  Evidence for the pathway: curator inference
Member: Monoterpene synthase like 1, chloroplastic, gene TPS-mono1, UniProt R9QMY7, EC 4.2.3.-
  Cofactors: Mg(2+), Mn(2+)
  Location: Plastid, chloroplast
  Function: Monoterpene synthase (TPS) involved in the biosynthesis of monoterpene natural products included in conifer oleoresin secretions and volatile emissions; these compounds contribute to biotic and abiotic stress defense against herbivores and pathogens.
  Evidence for the pathway: experimental (PMID:23679205)

Pathway: oleoresin biosynthesis (terpene metabolism) in Pinus contorta (Shore pine) (Lodgepole pine).
